dimethylstilbestrol
Homo sapiens, Comparative Toxicogenomics Database, MeSH C100172

Dimethylstilbestrol binds to protein:
- SHBG (PMID 25349334)
